The signalling pathways involved in Pam3Cys-induced degranulation and cytokine/chemokine production in human LAD 2, MLMC and BMMC
Distinct roles of Ca2+ mobilization and G protein usage on regulation of Toll-like receptor function in human and murine mast cells. Asifa K Zaidi, et al. Immunology. 2006 Nov;119(3):412-420. PMC1819569, Figure 6

Schematic representation of the signalling pathways involved in Pam3Cys-induced degranulation and cytokine/chemokine production in human LAD 2, MLMC and BMMC. We propose that the ability of Pam3Cys to induce degranulation in (a) LAD 2 mast cells, (b) MLMC and BMMC reflects differences in Ca2+ mobilization and Gαi activation. Pam3Cys-induced CCL2 production in (a) human LAD 2 mast cells requires Ca2+-mediated NFAT and Gαi-mediated ERK and PI3 kinase activation. However, in (b) MLMC and BMMC Pam3Cys does not induce Ca2+ mobilization therefore JE production is mediated via NF-κB activation. PI3 kinase pathway is also required for JE production in MLMC and BMMC. (→ stimulation).

Text mining of the figure suggests these Homo sapiens genes: PAM, TLR1, TLR2, CCL2
